Kinetic measurements of one enzymatic reaction
Vitis vinifera: anthocyanidin reductase (EC 1.3.1.77), ANR (Q5FB34). Source: Binding-equilibrium and kinetic studies of anthocyanidin reductase from Vitis vinifera (PMID 19772852).
  forward direction; tissue berry

Reaction: NADPH + Anthocyanidin reductase <-> Enzyme-NADPH complex (SABIO-RK)